MetaCyc pathway: allantoin degradation to glyoxylate III

4 reactions in ModelSEED biochemistry, ordered through shared intermediates.

1. rxn15334 | (S)(+)-Allantoin amidohydrolase | H2O + (S)(+)-Allantoin <=> H+ + Allantoate | EC 3.5.2.5
2. rxn01747 | allantoate amidinohydrolase (decarboxylating) | H2O + 2 H+ + Allantoate => CO2 + NH3 + Ureidoglycine | EC 3.5.3.9
3. rxn03842 | Ureidoglycine aminohydrolase | H2O + Ureidoglycine => NH3 + Ureidoglycolate | EC 3.5.3.-, 3.5.3.26
4. rxn00562 | (S)-ureidoglycolate urea-lyase (glyoxylate-forming) | Ureidoglycolate <=> Glyoxalate + Urea | EC 4.3.2.3; dG'0 1.2 +/- 0.0 kcal/mol (openTECR)

Classes: Allantoin Degradation; Amine and Polyamine Degradation; Degradation/Utilization/Assimilation

Contained in: superpathway of allantoin degradation in plants

Contains: allantoin degradation to ureidoglycolate II (ammonia producing)